Pathway: peptidoglycan biosynthesis
Organism: Laribacter hongkongensis (strain HLHK9)

Class: Cell wall biogenesis

Member: D-alanine--D-alanine ligase, gene ddl (LHK_03053), UniProt C1D5L4, EC 6.3.2.4
  2 D-alanine + ATP = D-alanyl-D-alanine + ADP + phosphate + H(+) [RHEA:11224]
  Cofactors: Mg(2+), Mn(2+)
  Location: Cytoplasm
  Evidence for the pathway: by sequence model
Member: Probable peptidoglycan glycosyltransferase FtsW, gene ftsW (LHK_03057), UniProt C1D5L8, EC 2.4.99.28
  [GlcNAc-(1->4)-Mur2Ac(oyl-L-Ala-gamma-D-Glu-L-Lys-D-Ala-D-Ala)](n)-di-trans,octa-cis-undecaprenyl diphosphate + beta-D-GlcNAc-(1->4)-Mur2Ac(oyl-L-Ala-gamma-D-Glu-L-Lys-D-Ala-D-Ala)-di-trans,octa-cis-undecaprenyl diphosphate = [GlcNAc-(1->4)-Mur2Ac(oyl-L-Ala-gamma-D-Glu-L-Lys-D-Ala-D-Ala)](n+1)-di-trans,octa-cis-undecaprenyl diphosphate + di-trans,octa-cis-undecaprenyl diphosphate + H(+) [RHEA:23708]
  Location: Cell inner membrane; Multi-pass membrane protein
  Evidence for the pathway: by sequence model
Member: Phospho-N-acetylmuramoyl-pentapeptide-transferase, gene mraY (LHK_03059), UniProt C1D5M0, EC 2.7.8.13
  UDP-N-acetyl-alpha-D-muramoyl-L-alanyl-gamma-D-glutamyl-meso-2,6-diaminopimeloyl-D-alanyl-D-alanine + di-trans,octa-cis-undecaprenyl phosphate = di-trans,octa-cis-undecaprenyl diphospho-N-acetyl-alpha-D-muramoyl-L-alanyl-D-glutamyl-meso-2,6-diaminopimeloyl-D-alanyl-D-alanine + UMP [RHEA:28386]
  Cofactors: Mg(2+)
  Location: Cell inner membrane; Multi-pass membrane protein
  Evidence for the pathway: by sequence model
Member: Biosynthetic peptidoglycan transglycosylase, gene mtgA (LHK_01872), UniProt C1D8R6, EC 2.4.99.28
  [GlcNAc-(1->4)-Mur2Ac(oyl-L-Ala-gamma-D-Glu-L-Lys-D-Ala-D-Ala)](n)-di-trans,octa-cis-undecaprenyl diphosphate + beta-D-GlcNAc-(1->4)-Mur2Ac(oyl-L-Ala-gamma-D-Glu-L-Lys-D-Ala-D-Ala)-di-trans,octa-cis-undecaprenyl diphosphate = [GlcNAc-(1->4)-Mur2Ac(oyl-L-Ala-gamma-D-Glu-L-Lys-D-Ala-D-Ala)](n+1)-di-trans,octa-cis-undecaprenyl diphosphate + di-trans,octa-cis-undecaprenyl diphosphate + H(+) [RHEA:23708]
  Location: Cell inner membrane; Single-pass membrane protein
  Function: Peptidoglycan polymerase that catalyzes glycan chain elongation from lipid-linked precursors.
  Evidence for the pathway: by sequence model
Member: UDP-N-acetylglucosamine 1-carboxyvinyltransferase, gene murA (LHK_02549), UniProt C1DBX7, EC 2.5.1.7
  phosphoenolpyruvate + UDP-N-acetyl-alpha-D-glucosamine = UDP-N-acetyl-3-O-(1-carboxyvinyl)-alpha-D-glucosamine + phosphate [RHEA:18681]
  Location: Cytoplasm
  Function: Cell wall formation. Adds enolpyruvyl to UDP-N-acetylglucosamine.
  Evidence for the pathway: by sequence model
Member: UDP-N-acetylmuramate--L-alanine ligase, gene murC (LHK_03054), UniProt C1D5L5, EC 6.3.2.8
  UDP-N-acetyl-alpha-D-muramate + L-alanine + ATP = UDP-N-acetyl-alpha-D-muramoyl-L-alanine + ADP + phosphate + H(+) [RHEA:23372]
  Location: Cytoplasm
  Evidence for the pathway: by sequence model
